Chlordecone
Xenopus laevis, Comparative Toxicogenomics Database, MeSH D007631

Interactions in context:
- Chlordecone binds to and results in increased activity of ESR1.L protein (PMID 33049310)
- Chlordecone binds to and results in increased activity of ESR2.L protein (PMID 33049310)
- Chlordecone binds to and results in increased activity of THRA.L protein (PMID 33049310)
